Spink1 (MGI:MGI:106202)
Organism: Mus musculus
Type: Gene Ontology causal activity model

Annotated activities:
- Spink1 acts causally upstream of or within regulation of acrosome reaction [PMID 22228629]
- Spink1 acts causally upstream of or within regulation of store-operated calcium entry [PMID 22228629]
- Spink1 acts causally upstream of or within negative regulation of serine-type endopeptidase activity [PMID 20110462, PMID 22228629]
- Spink1 acts causally upstream of or within negative regulation of peptidyl-tyrosine phosphorylation [PMID 22228629]
- Spink1 acts causally upstream of or within negative regulation of nitric oxide-cGMP mediated signal transduction [PMID 22228629]
- Spink1 acts causally upstream of or within negative regulation of calcium ion import [PMID 22228629, PMID 2430282]
- Spink1 acts causally upstream of or within sperm capacitation [PMID 22228629]
- Spink1 acts causally upstream of or within negative regulation of peptidase activity [PMID 3428272]
- Spink1 has peptidase inhibitor activity [PMID 3428272]
- Spink1 has serine-type endopeptidase inhibitor activity; occurs in pancreas [PMID 20110462]
- Spink1 has serine-type endopeptidase inhibitor activity [PMID 18715980, PMID 22228629]
Other statements:
- Spink1 (located in extracellular region) [PMID 18715980]